Relations of Homo sapiens GALNT8 in Recon X, through Pathway Commons
The pairs below are inferred automatically from reactions and complexes. Any citations are for those, not for the pair itself.

GALNT8 catalyses a step that follows the step catalysed by SLC35A2 [PMID 8889805, 9010752, 9399569, 9562625, 9765313, 10767557 and 5 more].
GALNT8 catalyses a step that precedes the step catalysed by C1GALT1 [PMID 9765313, 10767557, 11677243, 12417297, 12507512, 12634319 and 1 more]; ENTPD4 [PMID 9556635, 9765313, 10393803, 10767557, 10858452, 12417297 and 3 more]; GCNT1 [PMID 9765313, 9915862, 10767557, 12417297, 12507512, 12634319 and 1 more]; ST6GALNAC1 [PMID 9765313, 10767557, 12417297, 12507512, 12634319, 15147861].
GALNT8 controls consumption of UDP-N-acetyl-D-galactosamine(2-) [PMID 9295285, 9394011, 9765313, 10767557, 12417297, 12507512 and 3 more].
GALNT8 controls production of Tn antigen [PMID 9765313, 10767557, 12417297, 12507512, 12634319, 15147861]; UDP(3-) [PMID 9295285, 9394011, 9765313, 10767557, 12417297, 12507512 and 3 more].